Sex-related signaling pathways in aortic valve fibro-calcification
Sex-Specific Features of Calcific Aortic Valve Disease. Volha I. Summerhill, et al. Int J Mol Sci. 2020 Aug;21(16):5620. PMC7460640, F3

Sex-related signaling pathways in aortic valve fibro-calcification. The diagram represents the known sex differences observed in the signaling pathways implicated in calcific aortic valve disease (CAVD) pathogenesis and progression. Blue lines represent the male specific signaling pathway, red lines represent the female specific signaling pathways, while green lines represent generic signaling pathways.

Possible Homo sapiens genes, matched automatically to the figure's text: MGP, SMAD2, SMAD3, BMP2, STAT1, RUNX2, C3
